ModelSEED biochemistry: EC 4.2.1 (part 1 of 6)

582 reactions.

(S)-3-Hydroxybutanoyl-CoA hydro-lyase (rxn02167): (S)-3-Hydroxybutyryl-CoA <=> H2O + Crotonyl-CoA. EC 4.2.1.-, 4.2.1.17, 4.2.1.55; dG'0 0.8 +/- 0.3 kcal/mol (openTECR); KEGG R03026; MetaCyc RXN-11667, RXN-12566; BiGG ECOAH1; Rhea 26558, 26559, 26560, 26561; also called (S)-3-hydroxybutanoyl-CoA dehydrogenase; 3-hydroxyacyl-CoA dehydratase (3-hydroxybutanoyl-CoA); Enoyl hydrase; Enoyl-CoA hydratase
rxn02648 (rxn02648): 2 HCN + Homocystine <=> H+ + Homocysteine + Thiocyanate + 2-Amino-4-cyanobutanoic acid. EC 4.2.1.-
R03937 (rxn02768): H2O + Glutaconyl-1-CoA <=> 2-Hydroxyglutaryl-CoA. EC 4.2.1.-, 4.2.1.167; dG'0 -0.6 +/- 0.4 kcal/mol (eQuilibrator); KEGG R03937; MetaCyc RXN-1083; Rhea 42448, 42449, 42450, 42451
R04131 (rxn02882): H2O + 2-Oxohept-3-enedioate <=> 4-Hydroxy-2-ketopimelate. EC 4.2.1.-, 4.2.1.163; dG'0 -0.6 +/- 0.4 kcal/mol (eQuilibrator); KEGG R04131; MetaCyc 2-OXOHEPT-3-ENEDIOATE-HYDROXYLATION-RXN, HYDROXYHEPTA-DIENEDIOATE-HYDROXY-RXN; Rhea 42072, 42073, 42074, 42075; also called 2-oxohept-3-enedioate-hydroxylation
R04132 (rxn02883): H2O + 2-Oxohept-3-enedioate <=> 2,4-Dihydroxyhept-2-enedioate. EC 4.2.1.-; dG'0 3.3 +/- 0.4 kcal/mol (eQuilibrator); KEGG R04132; BiGG OHEDH, R04132; also called 2-oxo-hept-3-ene-1,7-dioate hydratase
R04399 (rxn03050): 4-Carboxy-4-hydroxy-2-oxoadipate <=> H2O + 4-Carboxy-2-hydroxy-cis,cis-muconate. EC 4.2.1.-, 4.2.1.83; dG'0 5.4 +/- 0.5 kcal/mol (eQuilibrator); KEGG R04399; MetaCyc RXN-2463; Rhea 17401, 17402, 17403, 17404; also called (1E,3E)-4-hydroxybuta-1,3-diene-1,2,4-tricarboxylate 1,2-hydro-lyase (2-hydroxy-4-oxobutane-1,2,4-tricarboxylate-forming); 2-hydroxy-4-oxobutane-1,2,4-tricarboxylate 2,3-hydro-lyase; 4-carboxy-2-oxobutane-1,2,4-tricarboxylate 2,3-hydro-lyase; 4-carboxy-2-oxohexenedioate hydratase
rxn03054 (rxn03054): Parapyruvate <=> H2O + 4-Carboxy-2-oxo-4-pentanoate. EC 4.2.1.-
(S)-Hydroxyhexanoyl-CoA hydro-lyase (rxn03250): (S)-Hydroxyhexanoyl-CoA <=> H2O + (2E)-Hexenoyl-CoA. EC 4.2.1.-, 4.2.1.17, 4.2.1.74; dG'0 0.2 +/- 0.0 kcal/mol (openTECR); KEGG R04749; MetaCyc RXN-12567; BiGG ECOAH2; Rhea 30547, 30548, 30549, 30550; also called 3-hydroxyacyl-CoA dehydratase (3-hydroxyhexanoyl-CoA); Enoyl_CoA_hydratase_2; enoyl-CoA hydratase (C6:0); enoyl-CoA hydratase/isomerase family protein
R04895 (rxn03347): H2O + 2-Hydroxyhepta-2,4-dienedioate <=> 4-Hydroxy-2-ketopimelate. EC 4.2.1.-; dG'0 -4.4 +/- 0.5 kcal/mol (eQuilibrator); KEGG R04895; MetaCyc HYDROXYHEPTA-DIENEDIOATE-HYDROXY-RXN; BiGG R04895; also called 2-Hydroxyhepta-2,4-dienedioate hydrolyase
R05078 (rxn03442): Parapyruvate <=> H2O + 4-Methylene-2-oxoglutarate. EC 4.2.1.-; dG'0 1.6 +/- 0.5 kcal/mol (eQuilibrator); KEGG R05078
4,6-Dideoxy-4-oxo-dTDP-D-glucose 2,3-hydro-lyase (dTDP-3,4-dioxo-2,6-dideoxy-D-glucose-forming) (rxn03807): dTDP-4-oxo-6-deoxy-D-glucose => H2O + dTDP-3,4-dioxo-2,6-dideoxy-D-glucose. EC 4.2.1.-, 4.2.1.159; KEGG R05518; MetaCyc RXN-12927, RXN-16567; Rhea 47972, 47973, 47974, 47975, 47976, 47977; also called OleV
R05599 (rxn03878): H2O + E-Phenylitaconyl-CoA <=> (Hydroxymethylphenyl)succinyl-CoA. EC 4.2.1.-; dG'0 0.2 +/- 0.5 kcal/mol (eQuilibrator); KEGG R05599; MetaCyc RXN-902
R05600 (rxn03879): 2-Hydroxycyclohexane-1-carboxyl-CoA => H2O + Cyclohex-1-ene-1-carboxyl-CoA. EC 4.2.1.-; dG'0 -14.5 +/- 0.7 kcal/mol (eQuilibrator); KEGG R05600; MetaCyc R266-RXN
R05601 (rxn03880): H2O + 6-Carboxyhex-2-enoyl-CoA <=> 3-Hydroxypimelyl-CoA. EC 4.2.1.-; dG'0 -0.6 +/- 0.4 kcal/mol (eQuilibrator); KEGG R05601; MetaCyc RXN-8031; also called dicarboxylate enoyl-coa hydratase (c7:0)
R05602 (rxn03881): 2,6-Dihydroxycyclohexane-1-carboxyl-CoA => H2O + 6-Hydroxycyclohex-1-enecarbonyl-CoA. EC 4.2.1.-; KEGG R05602
2-hydroxy-4-isopropenylcyclohexane-1-carboxyl-CoA hydro-lyase (rxn04237): 2-Hydroxy-4-isopropenylcyclohexane-1-carboxyl-CoA => H2O + Perillyl-CoA. EC 4.2.1.-; dG'0 -14.5 +/- 0.7 kcal/mol (eQuilibrator); KEGG R06369; MetaCyc RXN-20142; also called perillyl-CoA hydratase
R06428 (rxn04290): dTDP-4-oxo-6-deoxy-D-glucose => H2O + dTDP 1-ester with (6R)-5,6-dihydro-4-hydroxy-6-methyl-5-oxo-2H-pyran. EC 4.2.1.-; KEGG R06428; MetaCyc RXN-12404; also called OleV; SpnO; TDP-4-dehydro-6-deoxy-D-glucose 2,3-dehydratase; dTDP-4-dehydro-6-deoxy-D-glucose 2,3-dehydratase
R06885 (rxn04694): 1,2-Bis(4-hydroxyphenyl)-2-propanol <=> H2O + 4,4'-Dihydroxy-alpha-methylstilbene. EC 4.2.1.-; dG'0 1.6 +/- 0.5 kcal/mol (eQuilibrator); KEGG R06885; MetaCyc RXN-17422
2,4-dihydroxyhept-2-enedioate hydro-lyase (rxn04706): H2O + 2-Hydroxyhepta-2,4-dienedioate <=> 2,4-Dihydroxyhept-2-enedioate. EC 4.2.1.-; dG'0 -0.6 +/- 0.4 kcal/mol (eQuilibrator); KEGG R06897; BiGG R06897
R06906 (rxn04715): H2O + Naphthyl-2-methylene-succinyl-CoA <=> Naphthyl-2-hydroxymethyl-succinyl CoA. EC 4.2.1.-; dG'0 0.2 +/- 0.5 kcal/mol (eQuilibrator); KEGG R06906
R06913 (rxn04722): H2O + 2-Hydroxy-3-methylbenzalpyruvate <=> Pyruvate + 3-Methylsalicylaldehyde. EC 4.2.1.-; dG'0 2.1 +/- 0.5 kcal/mol (eQuilibrator); KEGG R06913
R06923 (rxn04732): H2O + 2-Hydroxy-3-carboxybenzalpyruvate <=> Pyruvate + 3-Formylsalicylic acid. EC 4.2.1.-; dG'0 2.5 +/- 0.5 kcal/mol (eQuilibrator); KEGG R06923
R06934 (rxn04743): H2O + 2-Hydroxy-4-hydroxymethylbenzalpyruvate <=> Pyruvate + 4-Hydroxymethylsalicylaldehyde. EC 4.2.1.-; dG'0 2.1 +/- 0.5 kcal/mol (eQuilibrator); KEGG R06934
4-methyl-3-hydroxy-hexanoyl-ACP hydro-lyase (rxn05361): 4-methyl-3-hydroxy-hexanoyl-ACP <=> H2O + 4-methyl-trans-hex-2-enoyl-ACP. EC 4.2.1.0
6-methyl-3-hydroxy-octanoyl-ACP hydro-lyase (rxn05365): 6-methyl-3-hydroxy-octanoyl-ACP <=> H2O + 6-methyl-trans-oct-2-enoyl-ACP. EC 4.2.1.0
8-methyl-3-hydroxy-decanoyl-ACP hydro-lyase (rxn05369): 8-methyl-3-hydroxy-decanoyl-ACP <=> H2O + 8-methyl-trans-dec-2-enoyl-ACP. EC 4.2.1.0
10-methyl-3-hydroxy-dodecanoyl-ACP hydro-lyase (rxn05373): 10-methyl-3-hydroxy-dodecanoyl-ACP <=> H2O + 10-methyl-trans-dodec-2-enoyl-ACP. EC 4.2.1.0
12-methyl-3-hydroxy-tetra-decanoyl-ACP hydro-lyase (rxn05377): 12-methyl-3-hydroxy-tetra-decanoyl-ACP <=> H2O + 12-methyl-trans-tetra-dec-2-enoyl-ACP. EC 4.2.1.0
14-methyl-3-hydroxy-hexa-decanoyl-ACP hydro-lyase (rxn05381): 14-methyl-3-hydroxy-hexa-decanoyl-ACP <=> H2O + 14-methyl-trans-hexa-dec-2-enoyl-ACP. EC 4.2.1.0
5-methyl-3-hydroxy-hexanoyl-ACP hydro-lyase (rxn05386): 5-methyl-3-hydroxy-hexanoyl-ACP <=> H2O + 5-methyl-trans-hex-2-enoyl-ACP. EC 4.2.1.0
7-methyl-3-hydroxy-octanoyl-ACP hydro-lyase (rxn05390): 7-methyl-3-hydroxy-octanoyl-ACP <=> H2O + 7-methyl-trans-oct-2-enoyl-ACP. EC 4.2.1.0
9-methyl-3-hydroxy-decanoyl-ACP hydro-lyase (rxn05394): 9-methyl-3-hydroxy-decanoyl-ACP <=> H2O + 9-methyl-trans-dec-2-enoyl-ACP. EC 4.2.1.0
11-methyl-3-hydroxy-dodecanoyl-ACP hydro-lyase (rxn05398): 11-methyl-3-hydroxy-dodecanoyl-ACP <=> H2O + 11-methyl-trans-dodec-2-enoyl-ACP. EC 4.2.1.0
13-methyl-3-hydroxy-tetra-decanoyl-ACP hydro-lyase (rxn05402): 13-methyl-3-hydroxy-tetra-decanoyl-ACP <=> H2O + 13-methyl-trans-tetra-dec-2-enoyl-ACP. EC 4.2.1.0
15-methyl-3-hydroxy-hexa-decanoyl-ACP hydro-lyase (rxn05406): 15-methyl-3-hydroxy-hexa-decanoyl-ACP <=> H2O + 15-methyl-trans-hexa-dec-2-enoyl-ACP. EC 4.2.1.0
4-methyl-3-hydroxy-pentanoyl-ACP hydro-lyase (rxn05411): 4-methyl-3-hydroxy-pentanoyl-ACP <=> H2O + 4-methyl-trans-pent-2-enoyl-ACP. EC 4.2.1.0
6-methyl-3-hydroxy-heptanoyl-ACP hydro-lyase (rxn05415): 6-methyl-3-hydroxy-heptanoyl-ACP <=> H2O + 6-methyl-trans-hept-2-enoyl-ACP. EC 4.2.1.0
8-methyl-3-hydroxy-nonanoyl-ACP hydro-lyase (rxn05419): 8-methyl-3-hydroxy-nonanoyl-ACP <=> H2O + 8-methyl-trans-non-2-enoyl-ACP. EC 4.2.1.0
10-methyl-3-hydroxy-undecanoyl-ACP hydro-lyase (rxn05423): 10-methyl-3-hydroxy-undecanoyl-ACP <=> H2O + 10-methyl-trans-undec-2-enoyl-ACP. EC 4.2.1.0
12-methyl-3-hydroxy-tridecanoyl-ACP hydro-lyase (rxn05427): 12-methyl-3-hydroxy-tridecanoyl-ACP <=> H2O + 12-methyl-trans-tridec-2-enoyl-ACP. EC 4.2.1.0
14-methyl-3-hydroxy-pentadecanoyl-ACP hydro-lyase (rxn05431): 14-methyl-3-hydroxy-pentadecanoyl-ACP <=> H2O + 14-methyl-trans-pentadec-2-enoyl-ACP. EC 4.2.1.0
trans-Octodec-2-enoyl-ACP hydro-lyase (rxn05462): 3-Hydroxyoctodecanoyl-ACP <=> H2O + trans-Octodec-2-enoyl-ACP. EC 4.2.1.0
(3S)-3-Hydroxyacyl-CoA hydro-lyase (rxn06216): (S)-3-Hydroxyacyl-CoA <=> H2O + trans-2-Enoyl-CoA. EC 4.2.1.-, 4.2.1.134, 4.2.1.17, 4.2.1.74; KEGG R02685; BiGG ECOAHt2
rxn06929 (rxn06929): dTDP-4-oxo-6-deoxy-D-glucose => H2O + dTDP-3,4-dioxo-2,6-dideoxy-D-glucose. EC 4.2.1.-, 4.2.1.159; KEGG R05518; MetaCyc RXN-12927, RXN-16567; Rhea 47972, 47973, 47974, 47975, 47976, 47977; also called 4,6-Dideoxy-4-oxo-dTDP-D-glucose 2,3-hydro-lyase (dTDP-3,4-dioxo-2,6-dideoxy-D-glucose-forming); OleV; obsolete duplicate of rxn03807
R07716 (rxn07530): 2,6,7,4'-Tetrahydroxyisoflavanone => H2O + H+ + 6-Hydroxydaidzein. EC 4.2.1.-; KEGG R07716; MetaCyc RXN-7656
R07760 (rxn07574): 3-Hydroxystearoyl-CoA <=> H2O + (2E)-Octadecenoyl-CoA. EC 4.2.1.-; dG'0 0.6 +/- 0.4 kcal/mol (eQuilibrator); KEGG R07760; Rhea 35347, 35348, 35349, 35350; also called enoyl-coa hydratase (c18:0)
R07764 (rxn07578): 3-Hydroxystearoyl-[acp] <=> H2O + (2E)-Octadecenoyl-[acp]. EC 4.2.1.-; KEGG R07764; BiGG FAS1_8_1, HTD2_8; also called 3-hydroxyacyl-[acyl-carrier-protein] dehydrase; 3-hydroxyacyl-thioester dehydratase; 3hydroxyacyl-acp dehydratase (c18:0); not balanced as written (MI:C:11/H:21/N:2/O:7/P:1|CI:-2)
R07870 (rxn07660): 13(S)-HPOT => 3-Hexenal + 12-Oxo-9(Z)-dodecenoic acid. EC 4.2.1.M17, 4.2.1.M19; KEGG R07870; MetaCyc RXN-1345
R07935 (rxn07725): (6Z,9Z,12Z,15Z,18Z,21Z)-3-Hydroxytetracosahexa-6,9,12,15,18,21- enoyl-CoA <=> H2O + (2E,6Z,9Z,12Z,15Z,18Z,21Z)-Tetracosahepta-2,6,9,12,15,18,21-enoyl- CoA. EC 4.2.1.-; dG'0 0.6 +/- 0.4 kcal/mol (eQuilibrator); KEGG R07935
R07951 (rxn07741): (6Z,9Z,12Z,15Z,18Z)-3-Hydroxytetracosapenta-6,9,12,15,18-enoyl-CoA <=> H2O + (2E,6Z,9Z,12Z,15Z,18Z)-Tetracosahexa-2,6,9,12,15,18-enoyl-CoA. EC 4.2.1.-; dG'0 0.6 +/- 0.4 kcal/mol (eQuilibrator); KEGG R07951
3-hydroxy-5-methylhex-4-enoyl-CoA hydro-lyase (rxn07882): H2O + (2E)-5-Methylhexa-2,4-dienoyl-CoA <=> 3-Hydroxy-5-methylhex-4-enoyl-CoA. EC 4.2.1.-, 4.2.1.17; dG'0 -0.6 +/- 0.4 kcal/mol (eQuilibrator); KEGG R08093; MetaCyc RXN-11919; also called (2E)-5-methylhexa-2,4-dienoyl-CoA hydratase
CARNDETRU-RXN.c (rxn08258): Carnitinyl-CoA <=> H2O + crotonobetainyl-CoA. EC 4.2.1.-, 4.2.1.149; dG'0 0.6 +/- 0.4 kcal/mol (eQuilibrator); KEGG R10675; MetaCyc CARNDETRU-RXN; BiGG CRNCDH; Rhea 28338, 28339, 28340, 28341; also called Carnityl-CoA dehydratse; L-carnitinyl-CoA hydro-lyase [(E)-4-(trimethylammonio)but-2-enoyl-CoA-forming]
3-(4-hydroxyphenyl)lactate hydro-lyase (4-coumarate-forming) (rxn13400): HPL <=> H2O + 4-Coumarate. EC 4.2.1.-; dG'0 0.6 +/- 0.4 kcal/mol (eQuilibrator); KEGG R08766; MetaCyc RXN3O-1118; BiGG T4HCINNMFM; also called 4-hydroxycinnamate formation
3-(4-hydroxyphenyl)lactate hydro-lyase (4-coumarate-forming) (rxn15779): (R)-3-(4-Hydroxyphenyl)lactate <=> H2O + 4-Coumarate. EC 4.2.1.-; dG'0 0.6 +/- 0.4 kcal/mol (eQuilibrator); KEGG R08766
3-hydroxyethylbacteriochlorophyllide-a hydro-lyase (3-vinylbacteriochlorophyllide-a-forming) (rxn15924): 3-Hydroxyethylbacteriochlorophyllide a => H2O + H+ + 3-Vinylbacteriochlorophyllide a. EC 4.2.1.-; KEGG R09054
3-hydroxyethylchlorophyllide-a hydro-lyase (chlorophyllide-a-forming) (rxn15929): H2O + Chlorophyllide <=> 3-Hydroxyethylchlorophyllide a. EC 4.2.1.-, 4.2.1.165; KEGG R09059; MetaCyc RXN-8785
R09187 (rxn16049): 18-Carbamoyl-9-hydroxy-3,5,7,11,13,15,17-octaoxo-octadecanoyl-[acp] <=> 2 H2O + Nonaketamide monocyclic intermediate. EC 4.2.1.-; KEGG R09187
R09265 (rxn16125): 7,9,12-Octaketide intermediate 2 <=> 2 H2O + 7,9,12-Octaketide intermediate 3. EC 4.2.1.-; KEGG R09265
R09266 (rxn16126): 7,9,12-Decaketide intermediate 2 <=> 2 H2O + 7,9,12-Decaketide intermediate 3. EC 4.2.1.-; KEGG R09266
R09267 (rxn16127): 7,9,12-Decaketide intermediate 5 <=> 2 H2O + 7,9,12-Decaketide intermediate 6. EC 4.2.1.-; KEGG R09267
R09268 (rxn16128): 3,5,7,9,11,13,15,17,19-Nonaoxo-eicosanoyl-[acp] <=> H2O + 7,12-Decaketide intermediate 1. EC 4.2.1.-; KEGG R09268
R09269 (rxn16129): 3,5,7,9,11,13,15,17,19-Nonaoxo-eicosanoyl-[acp] <=> 2 H2O + 9,14-Decaketide intermediate 1. EC 4.2.1.-; KEGG R09269
R09308 (rxn16157): (S)-Hemiketal => H2O + (S)-DNPA. EC 4.2.1.-; KEGG R09308; MetaCyc RXN1A0-6314
3-Hydroxyacyl-[acyl-carrier protein] dehydratase (rxn17757): (R)-3-Hydroxyacyl-[acyl-carrier protein] <=> H2O + trans-2,3-Dehydroacyl-[acyl-carrier protein]. EC 4.2.1.-; KEGG R10208; MetaCyc 3-HYDROXYDECANOYL-ACP-DEHYDR-RXN; also called (3R)-3-hydroxyacyl-[acyl-carrier protein] hydro-lyase (trans-2-enoyl-[acyl-carrier protein]-forming); not balanced as written (MI:C:-12/H:-23/N:-2/O:-7/P:-1/R:1|CI:1)
enoyl-CoA hydratase/isomerase family protein (rxn19666): (S)-Hydroxyhexanoyl-CoA <=> H2O + (2E)-Hexenoyl-CoA. EC 4.2.1.-, 4.2.1.17, 4.2.1.74; dG'0 0.2 +/- 0.0 kcal/mol (openTECR); KEGG R04749; MetaCyc RXN-12567; BiGG ECOAH2; Rhea 30547, 30548, 30549, 30550; also called (S)-Hydroxyhexanoyl-CoA hydro-lyase; 3-hydroxyacyl-CoA dehydratase (3-hydroxyhexanoyl-CoA); Enoyl_CoA_hydratase_2; enoyl-CoA hydratase (C6:0); obsolete duplicate of rxn03250, rxn34728
enoyl-CoA hydratase/isomerase family protein (rxn19669): H2O + Crotonyl-CoA <=> (S)-3-Hydroxybutyryl-CoA. EC 4.2.1.-, 4.2.1.17, 4.2.1.55; dG'0 -0.8 +/- 0.3 kcal/mol (openTECR); KEGG R03026; MetaCyc RXN-11667, RXN-12566; BiGG ECOAH1; Rhea 26558, 26559, 26560, 26561; also called (S)-3-Hydroxybutanoyl-CoA hydro-lyase; (S)-3-hydroxybutanoyl-CoA dehydrogenase; (S)-3-hydroxybutanoyl-CoA hydro-lyase; 3-hydroxyacyl-CoA dehydratase (3-hydroxybutanoyl-CoA); obsolete duplicate of rxn02167, rxn34630
R312-RXN.c (rxn20709): E-pyridine-3-aldoxime => H2O + 3-cyanopyridine. EC 4.2.1.-; MetaCyc R312-RXN
5-chloro-5-deoxy-D-ribonate dehydratase (rxn22074): 5-chloro-5-deoxy-D-ribonate => H2O + 5-chloro-4-hydroxy-2-oxopentanoate. EC 4.2.1.-; dG'0 -8.6 +/- 0.3 kcal/mol (eQuilibrator); MetaCyc RXN-11717
4-chloro-3-hydroxybutyryl-CoA dehydratase (rxn22076): 4-chloro-3-hydroxybutyryl-CoA <=> H2O + 4-chloro-crotonyl-CoA. EC 4.2.1.-; dG'0 0.6 +/- 0.4 kcal/mol (eQuilibrator); MetaCyc RXN-11719
very-long-chain 3-hydroxyacyl-CoA dehydratase (rxn22097): Very-Long-Chain-3-Hydroxyacyl-CoAs <=> H2O + Very-Long-Chain-Trans-23-Dehydroacyl-CoA. EC 4.2.1.-; MetaCyc RXN-11750
3-hydroxy-behenoyl-CoA dehydratase (rxn22098): (3R)-3-hydroxy-behenoyl-CoA <=> H2O + (2E)-docosenoyl-CoA. EC 4.2.1.-, 4.2.1.119; dG'0 0.6 +/- 0.4 kcal/mol (eQuilibrator); MetaCyc RXN-11750, RXN-13303, RXN-7699; Rhea 39187, 39188, 39189, 39190; also called (3R)-3-hydroxyacyl-CoA hydro-lyase; 2-enoyl-CoA hydratase 2; AtECH2; D-3-hydroxyacyl-CoA hydro-lyase
3-hydroxy-lignoceroyl-CoA dehydratase (rxn22099): (3R)-3-hydroxy-lignoceroyl-CoA <=> H2O + (2E)-lignocerenoyl-CoA. EC 4.2.1.-, 4.2.1.119; dG'0 0.6 +/- 0.4 kcal/mol (eQuilibrator); MetaCyc RXN-11750, RXN-13304, RXN-7699; Rhea 39199, 39200, 39201, 39202; also called (3R)-3-hydroxyacyl-CoA hydro-lyase; 2-enoyl-CoA hydratase 2; AtECH2; D-3-hydroxyacyl-CoA hydro-lyase
3-hydroxy-cerotoyl-CoA dehydratase (rxn22100): (3R)-3-hydroxy-cerotoyl-CoA <=> H2O + (2E)-cerotenoyl-CoA. EC 4.2.1.-, 4.2.1.119; dG'0 0.6 +/- 0.4 kcal/mol (eQuilibrator); MetaCyc RXN-11750, RXN-13305, RXN-7699; Rhea 39211, 39212, 39213, 39214; also called (3R)-3-hydroxyacyl-CoA hydro-lyase; 2-enoyl-CoA hydratase 2; AtECH2; D-3-hydroxyacyl-CoA hydro-lyase
very-long-chain 3-hydroxyacyl-CoA dehydratase (rxn22101): Very-Long-Chain-3-Hydroxyacyl-CoAs <=> H2O + Very-Long-Chain-Trans-23-Dehydroacyl-CoA. EC 4.2.1.-; MetaCyc RXN-11750; obsolete duplicate of rxn22097
3-hydroxy-behenoyl-CoA dehydratase (rxn22102): (3R)-3-hydroxy-behenoyl-CoA <=> H2O + (2E)-docosenoyl-CoA. EC 4.2.1.-, 4.2.1.119; dG'0 0.6 +/- 0.4 kcal/mol (eQuilibrator); MetaCyc RXN-11750, RXN-13303, RXN-7699; Rhea 39187, 39188, 39189, 39190; also called (3R)-3-hydroxyacyl-CoA hydro-lyase; 2-enoyl-CoA hydratase 2; AtECH2; D-3-hydroxyacyl-CoA hydro-lyase; obsolete duplicate of rxn22098, rxn37289
3-hydroxy-lignoceroyl-CoA dehydratase (rxn22103): (3R)-3-hydroxy-lignoceroyl-CoA <=> H2O + (2E)-lignocerenoyl-CoA. EC 4.2.1.-, 4.2.1.119; dG'0 0.6 +/- 0.4 kcal/mol (eQuilibrator); MetaCyc RXN-11750, RXN-13304, RXN-7699; Rhea 39199, 39200, 39201, 39202; also called (3R)-3-hydroxyacyl-CoA hydro-lyase; 2-enoyl-CoA hydratase 2; AtECH2; D-3-hydroxyacyl-CoA hydro-lyase; obsolete duplicate of rxn22099, rxn37290
3-hydroxy-cerotoyl-CoA dehydratase (rxn22104): (3R)-3-hydroxy-cerotoyl-CoA <=> H2O + (2E)-cerotenoyl-CoA. EC 4.2.1.-, 4.2.1.119; dG'0 0.6 +/- 0.4 kcal/mol (eQuilibrator); MetaCyc RXN-11750, RXN-13305, RXN-7699; Rhea 39211, 39212, 39213, 39214; also called (3R)-3-hydroxyacyl-CoA hydro-lyase; 2-enoyl-CoA hydratase 2; AtECH2; D-3-hydroxyacyl-CoA hydro-lyase; obsolete duplicate of rxn22100, rxn37291
NDP-alpha-D-glucose 4,6-dehydratase (rxn22295): NDP-alpha-D-glucoses <=> H2O + NDP-4-dehydro-6-deoxy-D-glucose. EC 4.2.1.-; MetaCyc RXN-11990
toyocamycin nitrile hydratase (rxn22479): H2O + 2 NADPH + ahygroscopin-B <=> 2 NADP + 2 H+ + 7-deazaadenosine-7-carboxamide. EC 4.2.1.-; MetaCyc RXN-12159; not balanced as written (CI:4)
cholest-4,24-dien-3,27-dione-26-CoA hydratase (rxn23120): 24-hydroxy-3-oxocholest-4-en-26-oyl-CoA <=> H2O + 3-oxocholest-4,24-dien-26-oyl-CoA. EC 4.2.1.-; dG'0 -0.2 +/- 0.5 kcal/mol (eQuilibrator); MetaCyc RXN-12704
RXN-12708.c (rxn23124): 22-hydroxy-3-oxochol-4-en-24-oyl-CoA <=> H2O + 3-oxochol-4,22-dien-24-oyl-CoA. EC 4.2.1.-; dG'0 0.6 +/- 0.4 kcal/mol (eQuilibrator); MetaCyc RXN-12708
3-oxo-23,24-bisnorchol-4,17(20)-dien-22-oyl-CoA hydratase (rxn23147): 3-oxo-23,24-bisnorchol-4-en-17-ol-22-oyl-CoA => H2O + 3-oxo-23,24-bisnorchol-4,17(20)-dien-22-oyl-CoA. EC 4.2.1.-; MetaCyc RXN-12744
(2E)-3-[(3aS,4S,5R,7aS)-5-hydroxy-7a-methyl-1-oxo-octahydro-1H-inden-4-yl]prop-2-enoate hydratase (rxn23152): 3-[(3aS,4S,5R,7aS)-5-hydroxy-7a-methyl-1-oxo-octahydro-1H-inden-4-yl]-3-hydroxypropanoyl-CoA <=> H2O + (2E)-3-[(3aS,4S,5R,7aS)-5-hydroxy-7a-methyl-1-oxo-octahydro-1H-inden-4-yl]prop-2-enoyl-CoA. EC 4.2.1.-; dG'0 0.6 +/- 0.4 kcal/mol (eQuilibrator); MetaCyc RXN-12749
RXN-12969.c (rxn23281): 3-hydroxy-dihomo gamma linolenoyl [acp] <=> H2O + dihomo gamma linolenoyl-2-enoyl [acp]. EC 4.2.1.-; MetaCyc RXN-12969
RXN-13001.c (rxn23304): 3-hydroxy-eicosatrienoyl [acp] <=> H2O + eicosatrienoyl-2-enoyl [acp]. EC 4.2.1.-; MetaCyc RXN-13001; not balanced as written (CPDFORMERROR)
RXN-13009.c (rxn23311): 3-HYDROXY-DOCOSAPENTAENOYL-ACP <=> H2O + DOCOSAPENTAENOYL-2-ENOYL-ACP. EC 4.2.1.-; MetaCyc RXN-13009
RXN-13141.c (rxn23414): ADP + (6S)-6-beta-Hydroxy-1,4,5,6-tetrahydronicotinamide-adenine dinucleotide 2'-phosphate => NADPH + Phosphate + AMP + H+. EC 4.2.1.-, 4.2.1.136; KEGG R10268; MetaCyc RXN-13141; Rhea 32235, 32236, 32237, 32238; also called (6S)-6beta-hydroxy-1,4,5,6-tetrahydronicotinamide-adenine-dinucleotide-phosphate hydro-lyase (ADP-hydrolysing; NADPH-forming)
3-hydroxy-arachidoyl-CoA dehydratase (rxn23565): (3R)-3-hydroxy-arachidoyl-CoA <=> H2O + (2E)-arachidoenoyl-CoA. EC 4.2.1.-, 4.2.1.119; dG'0 0.6 +/- 0.4 kcal/mol (eQuilibrator); MetaCyc RXN-13302, RXN-7699; Rhea 39175, 39176, 39177, 39178; also called (3R)-3-hydroxyacyl-CoA hydro-lyase; 2-enoyl-CoA hydratase 2; AtECH2; D-3-hydroxyacyl-CoA hydro-lyase
3-hydroxy-arachidoyl-CoA dehydratase (rxn23566): (3R)-3-hydroxy-arachidoyl-CoA <=> H2O + (2E)-arachidoenoyl-CoA. EC 4.2.1.-, 4.2.1.119; dG'0 0.6 +/- 0.4 kcal/mol (eQuilibrator); MetaCyc RXN-13302, RXN-7699; Rhea 39175, 39176, 39177, 39178; also called (3R)-3-hydroxyacyl-CoA hydro-lyase; 2-enoyl-CoA hydratase 2; AtECH2; D-3-hydroxyacyl-CoA hydro-lyase; obsolete duplicate of rxn23565, rxn37288
sporulenol synthase (rxn23595): H2O + tetraprenyl-beta-curcumene => sporulenol. EC 4.2.1.-, 4.2.1.137; MetaCyc RXN-13335; Rhea 34255, 34256, 34257, 34258
RXN-1345.d (rxn23667): 13(S)-HPOT => 3-Hexenal + 12-Oxo-9(Z)-dodecenoic acid. EC 4.2.1.M17, 4.2.1.M19; KEGG R07870; MetaCyc RXN-1345; obsolete duplicate of rxn07660
3-methyl-5-hydroxy-6-(3-carboxy-3-oxopropenyl)-1H-2-pyridon hydratase-aldolase (rxn24161): H2O + 3-methyl-5-hydroxy-6-(3-carboxy-3-oxopropenyl)-1H-2-pyridon => 2-oxobut-3-enanoate + 2,5,6-trihydroxy-3-methylpyridine. EC 4.2.1.-; dG'0 4.4 +/- 0.7 kcal/mol (eQuilibrator); MetaCyc RXN-645
RXN-7656.c (rxn24351): 2,6,7,4'-Tetrahydroxyisoflavanone => H2O + H+ + 6-Hydroxydaidzein. EC 4.2.1.-; KEGG R07716; MetaCyc RXN-7656; obsolete duplicate of rxn07530
3-hydroxystearoyl-dehydratase (rxn24391): (3R)-3-hydroxy-stearoyl-CoA <=> H2O + (2E)-Octadecenoyl-CoA. EC 4.2.1.-, 4.2.1.119; dG'0 0.6 +/- 0.4 kcal/mol (eQuilibrator); MetaCyc RXN-7699, RXN-9545; Rhea 39155, 39156, 39157, 39158; also called (3R)-3-hydroxyacyl-CoA hydro-lyase; 2-enoyl-CoA hydratase 2; AtECH2; D-3-hydroxyacyl-CoA hydro-lyase
RXN-8504.c (rxn24964): 13(S)-HPODE => H2O + (9Z,11E,1'E)-12-(1'-hexenyloxy)-9,11-dodecadienoic acid. EC 4.2.1.M18; MetaCyc RXN-8504
RXN-8504.v (rxn24965): 13(S)-HPODE => H2O + (9Z,11E,1'E)-12-(1'-hexenyloxy)-9,11-dodecadienoic acid. EC 4.2.1.M18; MetaCyc RXN-8504; obsolete duplicate of rxn24964
3-hydroxystearoyl-dehydratase (rxn25651): (3R)-3-hydroxy-stearoyl-CoA <=> H2O + (2E)-Octadecenoyl-CoA. EC 4.2.1.-, 4.2.1.119; dG'0 0.6 +/- 0.4 kcal/mol (eQuilibrator); MetaCyc RXN-7699, RXN-9545; Rhea 39155, 39156, 39157, 39158; also called (3R)-3-hydroxyacyl-CoA hydro-lyase; 2-enoyl-CoA hydratase 2; AtECH2; D-3-hydroxyacyl-CoA hydro-lyase; obsolete duplicate of rxn24391, rxn37286
3-hydroxypetroselinoyl-[acyl-carrier protein] dehydratase (rxn25658): 2 H+ + R-3-hydroxypetroselinoyl-ACPs <=> H2O + Petrosel-2-enoyl-ACPs. EC 4.2.1.-; MetaCyc RXN-9553; not balanced as written (CI:-2)
ADP-dependent NAD(P)H-hydrate dehydratase (rxn26454): ADP + (6S)-6-beta-Hydroxy-1,4,5,6-tetrahydronicotinamide-adenine dinucleotide => NADH + Phosphate + AMP + H+. EC 4.2.1.-, 4.2.1.136; KEGG R10267; MetaCyc RXN0-6727; Rhea 32223, 32224, 32225, 32226; also called (6S)-6beta-hydroxy-1,4,5,6-tetrahydronicotinamide-adenine-dinucleotide hydro-lyase (ADP-hydrolysing; NADH-forming)
RXN1A0-6305.c (rxn26492): Actinorhodin-Intermediate-2 <=> 2 H2O + Actinorhodin-Intermediate-3. EC 4.2.1.-; MetaCyc RXN1A0-6305
cis-delta7-3-hydroxyC26:1-[acyl-carrier protein] dehydratase (rxn26653): a cis-delta7-3-hydroxyC26:1-[acp] <=> H2O + a trans-delta2-cis-delta7-C26:2-[acp]. EC 4.2.1.M1; MetaCyc RXN1G-420
3-cis,cis-delta17,29-3-hydroxyC48:2-[acyl-carrier protein] dehydratase (rxn26697): a cis,cis-delta17,29-3-hydroxyC48:2-[acp] <=> H2O + a trans-delta2-cis,cis-delta17,29-C48:3-[acp]. EC 4.2.1.M2; MetaCyc RXN1G-760
RXN-13444.c (rxn28227): 3-hydroxy-docosapentaenoyl-CoA <=> H2O + docosapentaenoyl-2-enoyl-CoA. EC 4.2.1.-; dG'0 0.6 +/- 0.4 kcal/mol (eQuilibrator); MetaCyc RXN-13444; Rhea 39463, 39464, 39465, 39466
RXN-902.m (rxn28415): H2O + E-Phenylitaconyl-CoA <=> (Hydroxymethylphenyl)succinyl-CoA. EC 4.2.1.-; dG'0 0.2 +/- 0.5 kcal/mol (eQuilibrator); KEGG R05599; MetaCyc RXN-902; obsolete duplicate of rxn03878, rxn30972
2-hydroxyisoflavone dehydratase (rxn28822): 4'-methoxy, 2,6,7-trihydroxyisoflavone <=> 4'-methoxy, 6,7-dihydroxyisoflavone. EC 4.2.1.-; not balanced as written (MI:O:-1)
3-hydroxyacyl-thioester dehydratase (rxn30140): 3-Hydroxystearoyl-[acp] <=> H2O + (2E)-Octadecenoyl-[acp]. EC 4.2.1.-; KEGG R07764; BiGG FAS1_8_1, HTD2_8; also called 3-hydroxyacyl-[acyl-carrier-protein] dehydrase; 3hydroxyacyl-acp dehydratase (c18:0); not balanced as written (MI:C:11/H:21/N:2/O:7/P:1|CI:-2); obsolete duplicate of rxn07578
4-hydroxycinnamate formation (rxn30435): HPL <=> H2O + 4-Coumarate. EC 4.2.1.-; dG'0 0.6 +/- 0.4 kcal/mol (eQuilibrator); KEGG R08766; MetaCyc RXN3O-1118; BiGG T4HCINNMFM; also called 3-(4-hydroxyphenyl)lactate hydro-lyase (4-coumarate-forming); obsolete duplicate of rxn13400
R312-RXN (rxn30761): E-pyridine-3-aldoxime => H2O + 3-cyanopyridine. EC 4.2.1.-; MetaCyc R312-RXN; obsolete duplicate of rxn20709
RXN-902 (rxn30972): H2O + E-Phenylitaconyl-CoA <=> (Hydroxymethylphenyl)succinyl-CoA. EC 4.2.1.-; dG'0 0.2 +/- 0.5 kcal/mol (eQuilibrator); KEGG R05599; MetaCyc RXN-902; obsolete duplicate of rxn03878, rxn28415
- (rxn32843): H2O + Naphthyl-2-methylene-succinyl-CoA <=> Naphthyl-2-hydroxymethyl-succinyl CoA. EC 4.2.1.-; dG'0 0.2 +/- 0.5 kcal/mol (eQuilibrator); KEGG R06906; obsolete duplicate of rxn04715
probable enoyl-CoA hydratase/isomerase (rxn34630): H2O + Crotonyl-CoA <=> (S)-3-Hydroxybutyryl-CoA. EC 4.2.1.-, 4.2.1.17, 4.2.1.55; dG'0 -0.8 +/- 0.3 kcal/mol (openTECR); KEGG R03026; MetaCyc RXN-11667, RXN-12566; BiGG ECOAH1; Rhea 26558, 26559, 26560, 26561; also called (S)-3-Hydroxybutanoyl-CoA hydro-lyase; (S)-3-hydroxybutanoyl-CoA dehydrogenase; (S)-3-hydroxybutanoyl-CoA hydro-lyase; 3-hydroxyacyl-CoA dehydratase (3-hydroxybutanoyl-CoA); obsolete duplicate of rxn02167, rxn19669
enoyl-CoA hydratase (C6:0) (rxn34728): (S)-Hydroxyhexanoyl-CoA <=> H2O + (2E)-Hexenoyl-CoA. EC 4.2.1.-, 4.2.1.17, 4.2.1.74; dG'0 0.2 +/- 0.0 kcal/mol (openTECR); KEGG R04749; MetaCyc RXN-12567; BiGG ECOAH2; Rhea 30547, 30548, 30549, 30550; also called (S)-Hydroxyhexanoyl-CoA hydro-lyase; 3-hydroxyacyl-CoA dehydratase (3-hydroxyhexanoyl-CoA); Enoyl_CoA_hydratase_2; enoyl-CoA hydratase/isomerase family protein; obsolete duplicate of rxn03250, rxn19666
AtECH2 (rxn37286): (3R)-3-hydroxy-stearoyl-CoA <=> H2O + (2E)-Octadecenoyl-CoA. EC 4.2.1.-, 4.2.1.119; dG'0 0.6 +/- 0.4 kcal/mol (eQuilibrator); MetaCyc RXN-7699, RXN-9545; Rhea 39155, 39156, 39157, 39158; also called (3R)-3-hydroxyacyl-CoA hydro-lyase; 2-enoyl-CoA hydratase 2; 3-hydroxystearoyl-dehydratase; D-3-hydroxyacyl-CoA hydro-lyase; obsolete duplicate of rxn24391, rxn25651
AtECH2 (rxn37288): (3R)-3-hydroxy-arachidoyl-CoA <=> H2O + (2E)-arachidoenoyl-CoA. EC 4.2.1.-, 4.2.1.119; dG'0 0.6 +/- 0.4 kcal/mol (eQuilibrator); MetaCyc RXN-13302, RXN-7699; Rhea 39175, 39176, 39177, 39178; also called (3R)-3-hydroxyacyl-CoA hydro-lyase; 2-enoyl-CoA hydratase 2; 3-hydroxy-arachidoyl-CoA dehydratase; D-3-hydroxyacyl-CoA hydro-lyase; obsolete duplicate of rxn23565, rxn23566
AtECH2 (rxn37289): (3R)-3-hydroxy-behenoyl-CoA <=> H2O + (2E)-docosenoyl-CoA. EC 4.2.1.-, 4.2.1.119; dG'0 0.6 +/- 0.4 kcal/mol (eQuilibrator); MetaCyc RXN-11750, RXN-13303, RXN-7699; Rhea 39187, 39188, 39189, 39190; also called (3R)-3-hydroxyacyl-CoA hydro-lyase; 2-enoyl-CoA hydratase 2; 3-hydroxy-behenoyl-CoA dehydratase; D-3-hydroxyacyl-CoA hydro-lyase; obsolete duplicate of rxn22098, rxn22102
AtECH2 (rxn37290): (3R)-3-hydroxy-lignoceroyl-CoA <=> H2O + (2E)-lignocerenoyl-CoA. EC 4.2.1.-, 4.2.1.119; dG'0 0.6 +/- 0.4 kcal/mol (eQuilibrator); MetaCyc RXN-11750, RXN-13304, RXN-7699; Rhea 39199, 39200, 39201, 39202; also called (3R)-3-hydroxyacyl-CoA hydro-lyase; 2-enoyl-CoA hydratase 2; 3-hydroxy-lignoceroyl-CoA dehydratase; D-3-hydroxyacyl-CoA hydro-lyase; obsolete duplicate of rxn22099, rxn22103
AtECH2 (rxn37291): (3R)-3-hydroxy-cerotoyl-CoA <=> H2O + (2E)-cerotenoyl-CoA. EC 4.2.1.-, 4.2.1.119; dG'0 0.6 +/- 0.4 kcal/mol (eQuilibrator); MetaCyc RXN-11750, RXN-13305, RXN-7699; Rhea 39211, 39212, 39213, 39214; also called (3R)-3-hydroxyacyl-CoA hydro-lyase; 2-enoyl-CoA hydratase 2; 3-hydroxy-cerotoyl-CoA dehydratase; D-3-hydroxyacyl-CoA hydro-lyase; obsolete duplicate of rxn22100, rxn22104
(S)-2,3,4,5-tetrahydropyridine-2,6-dicarboxylate:NAD(P)+ oxidoreductase (rxn37731): (4S)-4-hydroxy-2,3,4,5-tetrahydro-(2S)-dipicolinate <=> H2O + Dihydrodipicolinate. EC 4.2.1.-; also called (4S)-4-hydroxy-2,3,4,5-tetrahydro-(2S)-dipicolinate dehydratase; not balanced as written (CI:-2)
unnamed reaction (rxn40504): ATP + HypE-S-carboxamide <=> ADP + Phosphate + H+ + HypE-S-cyanate. EC 4.2.1.M8; MetaCyc RXN-17943
unnamed reaction (rxn40811): UDP-N-acetylglucosamine => H2O + UDP-6-deoxy-5,6-ene-GlcNAc. EC 4.2.1.M11; MetaCyc RXN-18068
2-hydroxyeriodictyol 8C-glucoside dehydratase (rxn40875): 1-(3,4-dihydroxyphenyl)-3-(3-C-glucosyl-2,4,6-trihydroxyphenyl)propane-1,3-dione <=> H2O + 2 H+ + Orientin. EC 4.2.1.M14; MetaCyc RXN-14081, RXN-14082
unnamed reaction (rxn40912): OxyC-monocyclic <=> 2 H2O + H+ + OxyC-tricyclic. EC 4.2.1.M10; MetaCyc RXN-17984
unnamed reaction (rxn40939): (R)-3-(indol-3-yl)lactoyl-CoA <=> H2O + 3-(indol-3-yl)acryloyl-CoA. EC 4.2.1.bt; dG'0 0.6 +/- 0.4 kcal/mol (eQuilibrator); MetaCyc RXN-19896; Rhea 60112, 60113, 60114, 60115
unnamed reaction (rxn42851): 13(S)-HPOT => H2O + (11Z)-etherolenate. EC 4.2.1.M21; MetaCyc RXN-19666
unnamed reaction (rxn43981): 13(S)-HPODE => H2O + (9Z,11E,1'E)-12-(1'Z-hexenyloxy)-9,11-dodecadienoate. EC 4.2.1.M20; MetaCyc RXN-19664
unnamed reaction (rxn44327): C9-Reduced-Nonaketamide-OxyC <=> 2 H2O + OxyC-monocyclic. EC 4.2.1.M9; MetaCyc RXN-17987
unnamed reaction (rxn47792): 7beta-hydroxy-3-oxochol-4-en-24-oyl-CoA => H2O + 3-oxo-delta4,6-7-deoxy-chenodeoxycholoyl-CoA. EC 4.2.1.M3; MetaCyc RXN-17419
carbonate hydro-lyase (carbon-dioxide-forming) (rxn00102): H+ + H2CO3 <=> H2O + CO2. EC 4.2.1.1; dG'0 0.8 +/- 0.0 kcal/mol (Group contribution); KEGG R00132, R10092; MetaCyc CARBODEHYDRAT-RXN, RXN0-5224; BiGG H2CO3D, HCO3E, HCO3Em, HCO3En; Rhea 10748, 10749, 10750, 10751; also called Carbonic acid hydro-lyase; HCO3 equilibration reaction; HCO3 equilibrium reaction; HCO3equilibrationreaction